Network: Pyruvate generation
KEGG network element N00370, Homo sapiens
Type: Reference

Definition:
PEP -- PKM -> Pyruvate

Steps:
1) PEP (Phosphoenolpyruvate) is converted or moved to Pyruvate by PKM.

Metabolites:
* Phosphoenolpyruvate (C00074)
* Pyruvate (C00022)

Genes:
* PKM; pyruvate kinase M1/2 (GeneID 5315)

Network maps:
* Human papillomavirus (HPV) (nt06166)

References:
* Mazurek S. Pyruvate kinase type M2: a key regulator of the metabolic budget system in tumor cells. Int J Biochem Cell Biol 43:969-80 (2011) doi:10.1016/j.biocel.2010.02.005
* Ferguson EC and Rathmell JC. New roles for pyruvate kinase M2: working out the Warburg effect. Trends Biochem Sci 33:359-62 (2008) doi:10.1016/j.tibs.2008.05.006
